# FLT1
Organism: Homo sapiens
Protein name: Vascular endothelial growth factor receptor 1

Ligands in cell-cell communication lists:
VEGFA (Vascular endothelial growth factor A, long form): listed by Baccin 2019 (via LIANA), CellCall (via LIANA), CellChatDB (via LIANA), CellChatDB v2, CellPhoneDB v5, CellTalkDB, Cellinker (via LIANA), ConnectomeDB2025, EMBRACE (via LIANA), Guide to Pharmacology (via LIANA), HPMR (via LIANA), ICELLNET (via LIANA), ICELLNET v2, Kirouac 2010 (via LIANA), LRdb, NicheNet v1, NicheNet v2, OmniPath ligrecextra, Pavlicev 2017, Qiao 2014, Ramilowski 2015, Raredon 2019, connectomeDB2020, iTALK; VEGF signalling; secreted signaling; KEGG: hsa04370; Signaling by Vascular endothelial growth factor; ligand-receptor; Growth factor: VEGF family; secreted ligand; literature supported; stimulation; growth factor; VEGF; PMID 16633338, 26285753, 17051153, 8621427, 15637071, 9393862, 8631822, 10543948, 27009237, 28111021, 21441409, 14704231, 8356051, 35874709, 21939755, 20660291, 22348123, 33961781, 17145710
VEGFB (Vascular endothelial growth factor B): listed by Baccin 2019 (via LIANA), CellCall (via LIANA), CellChatDB (via LIANA), CellChatDB v2, CellPhoneDB v5, CellTalkDB, Cellinker (via LIANA), ConnectomeDB2025, EMBRACE (via LIANA), Guide to Pharmacology (via LIANA), ICELLNET (via LIANA), ICELLNET v2, Kirouac 2010 (via LIANA), LRdb, NicheNet v1, NicheNet v2, OmniPath ligrecextra, Pavlicev 2017, Qiao 2014, Ramilowski 2015, Raredon 2019, connectomeDB2020, iTALK; VEGF signalling; secreted signaling; KEGG: hsa04370; Signaling by Vascular endothelial growth factor; ligand-receptor; Growth factor: VEGF family; secreted ligand; literature supported; stimulation; growth factor; VEGF; PMID 16633338, 11181169, 26285753, 9751730, 97517301, 10409677, 21071413, 29397867, 18988627, 20501651, 23331499
PGF (Placenta growth factor): listed by Baccin 2019 (via LIANA), CellCall (via LIANA), CellChatDB (via LIANA), CellChatDB v2, CellPhoneDB v5, CellTalkDB, Cellinker (via LIANA), ConnectomeDB2025, EMBRACE (via LIANA), ICELLNET (via LIANA), ICELLNET v2, LRdb, NicheNet v1, NicheNet v2, OmniPath ligrecextra, Pavlicev 2017, Qiao 2014, Ramilowski 2015, Raredon 2019, connectomeDB2020, iTALK; VEGF signalling; secreted signaling; KEGG: hsa04370; Signaling by Placenta growth factor; ligand-receptor; Growth factor: VEGF family; secreted ligand; literature supported; stimulation; growth factor; VEGF; PMID 16633338, 19029957, 9452434, 14684734, 7929268, 11069911, 8700872, 27009237, 20660291, 17145710, 29193887
PDGFC (Platelet-derived growth factor C): listed by CellCall (via LIANA), CellTalkDB, EMBRACE (via LIANA), LIANA consensus, LRdb, NicheNet v2, OmniPath ligrecextra, Ramilowski 2015, iTALK; putative; stimulation; growth factor; PMID 32196115
VEGFC (Vascular endothelial growth factor C): listed by CellCall (via LIANA), CellTalkDB, EMBRACE (via LIANA), LIANA consensus, LRdb, OmniPath ligrecextra, Ramilowski 2015, iTALK; putative; stimulation; growth factor; PMID 32196115
PIGF (GPI ethanolamine phosphate transferase, stabilizing subunit): listed by CellTalkDB, EMBRACE (via LIANA), LIANA consensus, LRdb, OmniPath ligrecextra, Ramilowski 2015, iTALK; literature supported; PMID 7929268, 22177802
PLG (Plasminogen): listed by CellTalkDB, EMBRACE (via LIANA), LIANA consensus, LRdb, OmniPath ligrecextra, Ramilowski 2015, iTALK; putative; PMID 32196115
VEGFD (Vascular endothelial growth factor D): listed by CellCall (via LIANA), CellTalkDB, LIANA consensus, LRdb, NicheNet v2, OmniPath ligrecextra; stimulation; PMID 32196115
GPC3 (Glypican-3): listed by Cellinker (via LIANA), LIANA consensus, NicheNet v2
APP (Amyloid-beta precursor protein): listed by Cellinker (via LIANA), NicheNet v2
FIGF: listed by Ramilowski 2015, iTALK; putative; growth factor
24-Epibrassinolide: listed by MetaLinksDB; metabolite binding; score 390
CD300LF (CMRF35-like molecule 1): listed by NicheNet v2
COL18A1 (Collagen alpha-1(XVIII) chain): listed by NicheNet v1; predicted
Chloride ion: listed by MetaLinksDB; metabolite binding; score 800
D-Mannose: listed by MetaLinksDB; metabolite binding; score 439
ELFN1 (Protein ELFN1): listed by NicheNet v2
EPHB6 (Ephrin type-B receptor 6): listed by Cellinker (via LIANA)
Fumaric acid: listed by MetaLinksDB; metabolite binding; score 475
GPC4 (Glypican-4): listed by Cellinker (via LIANA)
GREM1 (Gremlin-1): listed by NicheNet v1; predicted
Glycerol: listed by MetaLinksDB; metabolite binding; score 822
HSPG2 (Basement membrane-specific heparan sulfate proteoglycan core protein): listed by NicheNet v1; predicted
L-2,4-diaminobutyric acid: listed by MetaLinksDB; metabolite binding; score 428
MMP14 (Matrix metalloproteinase-14): listed by ConnectomeDB2025; PMID 26284550, 27327585
NRP1 (Neuropilin-1): listed by NicheNet v2
Sunitinib: listed by MetaLinksDB; metabolite binding; score 997; metabolite inhibition
beta-Sitostenone: listed by MetaLinksDB; metabolite binding; score 502
placental growth factor (PGF): listed by Kirouac 2010
vascular endothelial growth factor B (VEGFB): listed by Kirouac 2010